Regulator: RTKs
Type: protein family
Organism: Homo sapiens
Identifier: SIGNOR-PF38
Members: MUSK, EGFR, ERBB2, NTRK1, INSR, CSF1R, RET, IGF1R, MET, ROS1, PDGFRB, KIT, FGFR1, INSRR, PDGFRA, FLT1, EPHA1, FGFR2, ERBB3, FGFR4, FGFR3, EPHA2, EPHA3, EPHA8, EPHB2, LTK, AXL, RYK, TIE1, FLT4, KDR, FLT3, EPHB3, EPHA5, EPHB4, EPHB1, EPHA4, ROR1, ROR2, TEK, MST1R, TYRO3, DDR1, MERTK, PTK7, ERBB4, EPHA7, NTRK3, NTRK2, DDR2, AATK, LMTK2, EPHA6, ALK

Targets:
- RTKs (protein family) up-regulates the activity of GRB2 by binding. PMID 17306385
- RTKs (protein family) up-regulates the activity of PI3K (complex) by binding. PMID 17306385
- RTKs (protein family) up-regulates the activity of A6/b4 integrin (complex) by phosphorylation. PMID 30889378
- RTKs (protein family) up-regulates the activity of ITGB4 by phosphorylation. PMID 30889378
- RTKs (protein family) up-regulates the activity of PTK2 by phosphorylation. PMID 30889378